trigonelline biosynthesis

Source: MetaCyc pathway diagram

Identifier: PWY-5110

Processes:
1. nicotinate + SAM => methylnicotinate + SAH
   catalysed by: nicotinate N-methyltransferase (inhibited by p-hydroxymercuribenzoate, Hg2+, SAH); nicotinate N-methyltransferase
